References for The Phage Infection Protein (PIP) Family (TC 9.B.74)

Geller, B.L., R.G. Ivey, J.E. Trempy, and B. Hettinger-Smith. (1993). Cloning of a chromosomal gene required for phage infection of Lactococcus lactis subsp. lactis C2. J. Bacteriol. 175: 5510-5519. 8366036